Lipopolysaccharides
Pagrus major, Comparative Toxicogenomics Database, MeSH D008070

Interactions in context:
- Benzo(a)pyrene affects the reaction [Lipopolysaccharides results in increased expression of HAMP mRNA] (PMID 22610821)
